Acyl-Coenzyme A dehydrogenase family, member 11 (gene ACAD11, UniProt Q0P5G8, BMDBP00892)

Organism: Bos taurus
Type: enzyme
General function: Lipid transport and metabolism

Associated metabolites
FAD